ZNF652
Organism: Homo sapiens
Identifier: Q9Y2D9
Protein name: Zinc finger protein 652

Regulation collected from pathway and interaction resources:
1. CBFA2T3 (Transcriptional corepressor CBFA2T3) inhibits ZNF652 [HPRD, Lit-BM-17, SIGNOR, SPIKE; PMID 16966434, 20116376, 17145710]
2. ERBB4 (Receptor tyrosine-protein kinase erbB-4) inhibits ZNF652 [SPIKE; PMID 16815842]
3. CBFA2T3 (Transcriptional corepressor CBFA2T3) represses transcription of ZNF652 [TRRUST; PMID 20116376]
4. CBFA2T3+ZBTB47 complex represses transcription of ZNF652 [SIGNOR; PMID 20116376]
5. FOXP3 (Forkhead box protein P3) regulates transcription of ZNF652 [HTRIdb; PMID 20554955]
6. hsa-miR-155-5p targets the mRNA of ZNF652 [miRTarBase; PMID 18367535, 22797073]
7. Binding partners, no direction known: CBFA2T2 [HPRD, SPIKE; PMID 16966434, 17145710]; RUNX1T1 [HPRD, SPIKE; PMID 16966434, 17145710]

Intercellular roles and location: intracellular